MYOG
Type: protein
Organism: Homo sapiens
Identifier: P15173
Protein name: Myogenin

Targets:
1. MYOG up-regulates Skeletal_muscle_differentiation (phenotype) (indirect). PMID 28163303, PMID 8288123
2. MYOG up-regulates the activity of Skeletal_muscle_differentiation (phenotype) (indirect). PMID 7532173
3. MYOG up-regulates the quantity of mir-133a1 (microRNA). PMID 18568019
4. MYOG destabilizes PAX7 (indirect). PMID 17548510
5. MYOG up-regulates SWI/SNF complex (complex) by binding. PMID 17194702
6. MYOG down-regulates the activity of FBXO32 by binding. PMID 19631210
7. MYOG is a component of Myog/SWI/SNF complex (complex). PMID 17194702
8. MYOG increases the expression of DES by transcriptional regulation (indirect). PMID 25653159
9. MYOG increases the expression of ITGA7 by transcriptional regulation. PMID 8798472
10. MYOG increases the expression of MYF6 by transcriptional regulation. PMID 7739551
11. MYOG up-regulates MYOG by transcriptional regulation; target in SWI/SNF complex. PMID 17194702
12. MYOG up-regulates the quantity of mir-133a2 (microRNA) by transcriptional regulation (indirect). PMID 18619954
13. MYOG represses the expression of CDKN1A by transcriptional regulation. PMID 25211658